MNXR173783: N-acyl-L-homoserine-lactone amidohydrolase

Reaction: L-homoserine lactone (MNXM1834) + Carboxylic acid (MNXM739620) = an N-acyl-L-homoserine lactone (MNXM4056) + H2O (WATER)
Not balanced or not checked.
Compounds:
- L-homoserine lactone (MNXM1834; chebi:58633), C4H8NO2, charge 1, SMILES [NH3+][C@H]1CCOC1=O
- Carboxylic acid (MNXM739620; seedM:cpd00049), CHO2*, charge 0, SMILES [*]C(=O)O[H]
- an N-acyl-L-homoserine lactone (MNXM4056; chebi:55474), C5H6NO3*, charge 0, SMILES [*]C(=O)N[C@H]1CCOC1=O
- H2O (WATER; mnx:WATER), H2O, charge 0, SMILES [H]O[H]
EC numbers: 3.5.1.97 (acyl-homoserine-lactone acylase)

The same reaction in each source database:
- ModelSEED rxn16489 (N-acyl-L-homoserine-lactone amidohydrolase; R09646): H2O + N-Acyl-L-homoserine lactone = Carboxylic acid + L-Homoserine lactone
